Pathway figure: Domoic Acid Toxicologic Pathology: A Review
Paper: Domoic Acid Toxicologic Pathology: A Review. Olga M. Pulido. Mar Drugs. 2008 Mar;6(2):180-219. PMC2525487, F8

Caption: . Illustration of the key proposed mechanisms of tissue cell injury induced by DOM with photographs of target sites. The diagram shows the interaction between the presynaptic and the postsynaptic terminal. Glutamate receptors in target tissues such as the hippocampus are activated by EEAs such as DOM, which at the same time induces the release of glutamate. The figure shows vesicular release of glutamate into the synaptic space, activation of the post synaptic receptor systems, re-uptake into the pre synaptic terminal, and surrounding glia cells (astrocytes). DOM and glutamate activate the various glutamate receptors present in the postsynaptic membrane, inducing cellular injury through a common injury pathway, a process known as excitotoxicity. This process can be separated into several overlapping components:1)The iGluRs are ion-gated channels selective to Na+, K+ and Ca+2 and any sustained stimulation of these receptors may results in osmotic tissue damage. Hence, neuronal cell swelling reflects the influx of extra cellular Na+, Cl− and water. Focal swellings along the dendrites called varicosities are early structural changes and are viewed as a hallmark of excitotoxic neuronal injury. 2) Activation of iGluRs triggers the influx of Ca+2 from the extra cellular environment to the synaptic cleft. This stage is marked by delayed cell degeneration. The accumulation of Ca+2 is the crucial determinant of injury. This elevation of Ca+2 triggers the activation of several enzymes: calmodulin (CAM), protein kinase (PKC), nitric oxide synthase (NO synthase), phospholipase A2 (PLA2) and reactive oxygen species (ROS). Evidence indicates that the mitochondrion plays a central role in the processes of excitotoxic neuronal cell degeneration with a web of interactions between Ca+2 homeostasis, ATP production, and the generation and detoxification of ROS. 3) GluRs are found localized at the synapse within electron dense structures known as postsynaptic density (PSD), mediating the binding of GluRs to sub membrane proteins such as actin and PDZ containing proteins. These proteins mediate protein-protein interactions. GluRs PDZ-containing proteins bind to numerous signal molecules including nitric oxide synthase, providing a mechanism for clustering GluRs with the corresponding signalling transduction protein. These GluRs associated proteins and excitotoxic signalling result in a free radical cascade and activation of enzymatic processes causing extensive damage of cell structures and ultimate cell death. 4) Astrocytes, as do neurons, express GluRs providing the binding effectors site for DOM and show degenerative structural changes in response to DOM exposure. Failure of astrocytes to remove extra cellular glutamate is one of the key compounding mechanisms implicated in DOM neurotoxicity. (Diagram - modified from Gill and Pulido [])
